Reaction: Enzyme-Glutathione complex = glutathione
Not balanced or not checked.
Compounds:
- Enzyme-Glutathione complex (MNXM163371; sabiorkM:29810)
- glutathione (MNXM490899; chebi:57925), C10H16N3O6S, charge -1, SMILES [NH3+][C@@H](CCC(=O)N[C@@H](CS)C(=O)NCC(=O)[O-])C(=O)[O-]

The same reaction in each source database:
- SABIO-RK: Reduced glutathione = Enzyme-Glutathione complex

Names: trypanothione synthase
EC numbers: 6.3.1.9 (trypanothione synthase)
Source identifiers: SABIO-RK 14062
MetaNetX MNXR132590
